AT1G12010, 1-aminocyclopropane-1-carboxylate oxidase (Arabidopsis thaliana)

Lipid-related gene in the LIPID MAPS Proteome Database (LMP009658). Gene ID 837753. UniProt O65378.

Synonyms: F12F1.12; F12F1_12
Alternate names: 1-aminocyclopropane-1-carboxylate oxidase
EC Number: 1.14.17.4
Summary: Encodes a protein that appears to have 1-amino-cyclopropane-1-carboxylic acid oxidase activity based on mutant analyses.
Catalytic Activity: 1-aminocyclopropane-1-carboxylate + ascorbate + O(2) = ethylene + cyanide + dehydroascorbate + CO(2) + 2 H(2)O.
Cofactor: Name=Fe(2+); Xref=ChEBI:CHEBI:29033; Evidence={ECO:0000255 PROSITE-ProRule:PRU00805}; Note=Binds 1 Fe(2+) ion per subunit. {ECO:0000255 PROSITE- ProRule:PRU00805};
Disruption Phenotype: Reduced ethylene levels. {ECO:0000269 PubMed:19513806}.
Function: Enzyme involved in the ethylene biosynthesis. May promote stem elongation by maximizing the extensibility cells, possibly by activating ethylene biosynthesis, in response to very- long-chain fatty acids (VLCFAs C20:0 to C30:0). {ECO:0000269 PubMed:17993622, ECO:0000269 PubMed:19513806}.
Induction: Accumulates in response to very-long-chain fatty acids (VLCFAs C20:0 to C30:0). {ECO:0000269 PubMed:17993622}.
Pathway: Alkene biosynthesis; ethylene biosynthesis via S- adenosyl-L-methionine; ethylene from S-adenosyl-L-methionine: step 2/2.
Similarity: Belongs to the iron/ascorbate-dependent oxidoreductase family. {ECO:0000305}.
Similarity: Contains 1 Fe2OG dioxygenase domain. {ECO:0000255 PROSITE-ProRule:PRU00805}.
KEGG pathways: Biosynthesis of secondary metabolites; Cysteine and methionine metabolism; Metabolic pathways
GO function: 1-aminocyclopropane-1-carboxylate oxidase activity (IMP); L-ascorbic acid binding (IEA); metal ion binding (IEA); oxidoreductase activity, acting on paired donors, with incorporation or reduction of molecular oxygen, 2-oxoglutarate as one donor, and incorporation of one atom each of oxygen into both donors (IEA)
GO process: cellular response to fatty acid (IEP); defense response (IEA); ethylene biosynthetic process (IMP)
Domains: Isopenicillin N synthase-like; Non-haem dioxygenase N-terminal domain; Oxoglutarate/iron-dependent dioxygenase